# envR regulon

Organism: Escherichia coli str. K-12 substr. MG1655
Source: Abasy Atlas

Repressed targets (2):
- acrB (b0462), AcrAB-TolC multidrug efflux system - permease subunit: strong evidence
- acrA (b0463), AcrAB-TolC multidrug efflux system - membrane fusion protein: strong evidence

Regulator gene: b3264, DNA-binding transcriptional repressor EnvR
